Rnf20 (MGI:MGI:1925927)
GO-CAM causal activity model. Organism: Mus musculus.

Annotated activities:
- Rnf20 has chromatin binding [direct assay: PMID 22252316]
- Rnf20 has histone H2B C-terminal K residue ubiquitin ligase activity [mutant phenotype: PMID 22252316]
- Rnf20 has protein binding; input Rnf40 [physical interaction: PMID 22252316]